Relations of Homo sapiens HMGN2P9 in Comparative Toxicogenomics Database, through Pathway Commons

HMGN2P9 is affected by cadmium dichloride [PMID 26472689].